A lipid-related gene of Homo sapiens (LIPID MAPS Proteome Database).

Summary: This gene is a member of a gene family that encodes enzymes involved in both the metabolism of glutathione and in the transpeptidation of amino acids. Changes in the activity of gamma-glutamyltransferase may signal preneoplastic or toxic conditions in the liver or kidney. The protein encoded by this gene consists of a heavy and a light chain, and it can interact with CT120, a plasma membrane-associated protein that is possibly involved in lung carcinogenesis. [provided by RefSeq, Jul 2008]
KEGG pathways: Cyanoamino acid metabolism; Glutathione metabolism
Reactome pathways: Aflatoxin activation and detoxification; Glutathione synthesis and recycling
GO function: gamma-glutamyltransferase activity (IEA)
GO process: glutathione metabolic process (IEA)
Domains: Gamma-glutamyltranspeptidase; Nucleophile aminohydrolases, N-terminal

Name of this entry: GGT7, gamma-glutamyltransferase 7 (Homo sapiens).